Organism: Homo sapiens

Ligands in cell-cell communication lists:
- wingless-type MMTV integration site family, member 1 (WNT1): listed by Kirouac 2010
- wingless-type MMTV integration site family, member 10A (WNT10A): listed by Kirouac 2010
- wingless-type MMTV integration site family, member 11 (WNT11): listed by Kirouac 2010
- wingless-type MMTV integration site family, member 16 (WNT16): listed by Kirouac 2010
- wingless-type MMTV integration site family, member 2 (WNT2): listed by Kirouac 2010
- wingless-type MMTV integration site family, member 3 (WNT3): listed by Kirouac 2010
- wingless-type MMTV integration site family, member 4 (WNT4): listed by Kirouac 2010
- wingless-type MMTV integration site family, member 5A (WNT5A): listed by Kirouac 2010
- wingless-type MMTV integration site family, member 5B (WNT5B): listed by Kirouac 2010
- wingless-type MMTV integration site family, member 6 (WNT6): listed by Kirouac 2010
- wingless-type MMTV integration site family, member 7A (WNT7A): listed by Kirouac 2010
- wingless-type MMTV integration site family, member 7B (WNT7b): listed by Kirouac 2010
- wingless-type MMTV integration site family, member 8A (WNT8A): listed by Kirouac 2010
- wingless-type MMTV integration site family, member 8B (WNT8B): listed by Kirouac 2010
- wingless-type MMTV integration site family, member 9A (WNT9A): listed by Kirouac 2010
- wingless-type MMTV integration site family, member 9B (WNT9B): listed by Kirouac 2010

Receptor: FZD 1-10